Jam3 (MGI:MGI:1933825)
Organism: Mus musculus
Type: Gene Ontology causal activity model

Annotated activities:
- Jam3 has identical protein binding; input Jam3 [physical interaction: PMID 16093349]
- Jam3 has integrin binding; input Itgb2 [physical interaction: PMID 16093349]
- Jam3 has integrin binding; input Itgam [physical interaction: PMID 16093349]
- Jam3 acts causally upstream of or within cell adhesion [genetic interaction: PMID 16093349]
- Jam3 acts causally upstream of or within establishment of cell polarity [direct assay: PMID 17099249]
- Jam3 acts causally upstream of or within leukocyte migration involved in inflammatory response (occurs in lung alveolus; results in movement of leukocyte) [mutant phenotype: PMID 15879142]
- Jam3 acts causally upstream of or within neutrophil homeostasis (acts on population of neutrophil) [mutant phenotype: PMID 17455169]
- Jam3 acts causally upstream of or within regulation of actin cytoskeleton organization by cell-cell adhesion [mutant phenotype: PMID 15372036]
- Jam3 acts causally upstream of or within myelination [mutant phenotype: PMID 18048693]
- Jam3 acts causally upstream of or within myeloid progenitor cell differentiation (occurs in bone marrow; results in acquisition of features of myeloid lineage restricted progenitor cell) [mutant phenotype: PMID 19109565]
- Jam3 acts causally upstream of or within adaptive immune response [mutant phenotype: PMID 19342649]
- Jam3 acts causally upstream of or within spermatid development (occurs in spermatid; occurs in testis) [mutant phenotype: PMID 15372036]
- Jam3 acts causally upstream of or within cell-matrix adhesion [genetic interaction: PMID 17099249]
- Jam3 acts causally upstream of or within spermatogenesis (occurs in testis) [mutant phenotype: PMID 15372036]
- Jam3 acts causally upstream of or within transmission of nerve impulse [mutant phenotype: PMID 18048693]
- Jam3 acts causally upstream of or within cell migration [direct assay: PMID 17099249]
- Jam3 has protein binding; input Pard3 [physical interaction: PMID 18055550]
- Jam3 has protein binding; input Jam2 [physical interaction: PMID 16093349]
- Jam3 has protein binding; input Cadm1 [physical interaction: PMID 18055550]
- Jam3 has protein binding; input Cxadr [physical interaction: PMID 16410001]
Other statements:
- Jam3 (located in Schmidt-Lanterman incisure (part of myelinating Schwann cell; part of sciatic nerve)) [direct assay: PMID 21097846]
- Jam3 (located in bicellular tight junction (part of pigmented epithelial cell; part of pigmented retinal epithelium)) [direct assay: PMID 17853450]
- Jam3 (located in cell surface (part of platelet)) [sequence orthology: PMID 12208882]
- Jam3 (located in cell-cell junction (part of Mueller cell; part of retina)) [direct assay: PMID 17853450]
- Jam3 (located in cell-cell junction (part of eye photoreceptor cell; part of retina)) [direct assay: PMID 17853450]
- Jam3 (located in cell-cell junction (part of testis; part of spermatid)) [direct assay: PMID 15372036]
- Jam3 (located in cell-cell junction) [direct assay: PMID 17099249]
- Jam3 (located in paranodal junction (part of myelinating Schwann cell; part of sciatic nerve)) [direct assay: PMID 21097846]
- Jam3 (located in paranodal junction (part of sciatic nerve)) [direct assay: PMID 18048693]